Text mining of the figure suggests these Homo sapiens genes: PDHX, PDHB, DLAT, SDHB, PDHA1, PDHA2, WDTC1, DLD

Caption: Schematic of hypothetical mechanism for CPI-613–induced kidney injury. Under physiologic conditions, the tricarboxylic acid (TCA) cycle is coupled with oxidative phosphorylation in the mitochondria to generate adenosine triphosphate (ATP) from adenosine diphosphate (ADP) and inorganic phosphate. Most fuel molecules enter the TCA cycle as acetyl coenzyme A (Acetyl-CoA); glutamine may also enter the TCA cycle by converting into α-ketoglutarate. Reactive oxygen species (ROS) form as a byproduct of mitochondrial cellular respiration. At low levels, mitochondrial ROS have physiological functions by regulating cellular proliferation and cellular survival in response to stress conditions. We hypothesize 2 synergistic mechanisms through which CPI-613 can lead to kidney injury: increased ROS and ammonia (NH4+) production. Inhibition of α-ketoglutarate dehydrogenase (KGDH) by CPI-613 leads to excess ROS production, which in turn causes cellular damage by inducing nuclear and mitochondrial DNA damage and promoting cell apoptosis. These effects are desirable within neoplastic cells, but are deleterious for the surviving nephrons. Furthermore, TCA cycle inhibition with CPI-613 may increase glutamine flux through the mitochondrial pathway and promotes ammoniagenesis. The process of ammoniagenesis occurs throughout most tubular epithelial cells from glutamine metabolism, which produces 2 NH4+ for each glutamine metabolized. Excess NH4+ production can lead to tubulointerstitial injury via alternative complement pathway activation and increased endothelin-1 levels in the kidneys. Increased NH4+ levels within renal tubular epithelial cells may increase the susceptibility to ROS-mediated cellular damage, creating an amplification loop of cellular toxicity. FAD, flavin adenine dinucleotide; FADH2, flavin adenine dinucleotide high-energy electron carrier; NAD, nicotinamide adenine dinucleotide; NADH, nicotinamide adenine dinucleotide high-energy electron carrier; PDH, pyruvate dehydrogenase; SDH, succinate dehydrogenase.
Paper: A Single-Center Retrospective Study of Acute Kidney Injury Incidence in Patients With Advanced Malignancies Treated With Antimitochondrial Targeted Drug. Elizabeth M. Anderson, et al. Kidney Int Rep. 2019 Feb;4(2):310-320. PMC6365364, F2
Pathway figure: Schematic of hypothetical mechanism for CPI-613–induced kidney injury
